dibenzo-p-dioxin degradation (MetaCyc pathway)

5 reactions in ModelSEED biochemistry, ordered through shared intermediates.

1. NADH + O2 + H+ + Dibenzo-p-dioxin => NAD + 4,4a-dihydroxy-dihydro-dibenzo-p-dioxin
  R602-RXN.c, rxn20765; EC 1.14.12.-
2. 4,4a-dihydroxy-dihydro-dibenzo-p-dioxin => 2,2',3-Trihydroxydiphenylether
  R603-RXN.c, rxn20766
3. O2 + 2,2',3-Trihydroxydiphenylether => H+ + 2-Hydroxy-6-oxo-6-(2-hydroxyphenoxy)-hexa-2,4-dienoate
  R05413, rxn03713; EC 1.13.11.-
4. H2O + 2-Hydroxy-6-oxo-6-(2-hydroxyphenoxy)-hexa-2,4-dienoate => H+ + Catechol + 2-Hydroxymuconate
  2-hydroxy-6-oxo-6-(2-hydroxyphenoxy)-hexa-2,4-dienoate benzoylhydrolase, rxn03662; EC 3.7.1.-, 3.7.1.8; dG'0 -12.2 +/- 0.8 kcal/mol (eQuilibrator)
5. H2O + 2-Hydroxy-6-oxo-6-(2-hydroxyphenoxy)-hexa-2,4-dienoate => H+ + Catechol + (2Z,4E)-2-hydroxyhexa-2,4-dienedioate
  unnamed reaction, rxn46353; dG'0 -12.2 +/- 0.8 kcal/mol (eQuilibrator)

Classes: Aromatic Compound Degradation; Degradation/Utilization/Assimilation